Lauroyl-KDO2-lipid IV(A)
KEGG compound C06251
Also called: Dodecanoyl-KDO2-lipid IV(A)

## Properties
- Formula: C96H176N2O38P2
- Exact mass: 2027.1376
- Mol weight: 2028.36

## Reactions
- Tetradecanoyl-[acp] + Lauroyl-KDO2-lipid IV(A) <=> KDO2-lipid A + Acyl-carrier protein (R05075, EC 2.3.1.243)
- Dodecanoyl-[acyl-carrier protein] + KDO2-lipid IVA <=> Lauroyl-KDO2-lipid IV(A) + Acyl-carrier protein (R05146, EC 2.3.1.241)

## Pathways
- Lipopolysaccharide biosynthesis (map00540)
- Metabolic pathways (map01100)

## Modules
- KDO2-lipid A biosynthesis, Raetz pathway, LpxL-LpxM type (M00060)

## Classification
- Lipids > SL  Saccharolipids > SL02 Acylaminosugar glycans

## Cross-references
- PubChem: 8490
- ChEBI: 27422
- LIPIDMAPS: LMSL02000002
- J-GLOBAL: J2.761.781F
